Organism: Bifidobacterium bifidum NCIMB 41171
Source: RegPrecise 3
Regulator type: Transcription factor
Size: 8 genes in 7 operons
Method: comparative genomics reconstruction; positions are relative to the first gene's start codon

Regulated operons:
Operon BbifN4_010100009176
  Site: CGATGTGAATAAGTTCACGGAT at -242 (score 4.7)
  BbifN4_010100009176: Major facilitator superfamily, general substrate transporter
Operon nox
  Site: CATCGTGATGTTCGTCACATCC at -131 (score 4.4)
  nox (BbifN4_010100008701): Uncharacterized NAD(FAD)-dependent dehydrogenase
Operon aldB
  Site: GTTCGTGAGGCAGGTCACAGCG at 5 (score 4.9)
  aldB (BbifN4_010100007742): Alpha-acetolactate decarboxylase (EC 4.1.1.5)
Operon ilvC2
  Site: AATAGTGAGATGGTTCACGTTG at -218 (score 4.7)
  ilvC2 (BbifN4_010100000325): Ketol-acid reductoisomerase (EC 1.1.1.86)
Operon ldh
  Site: CAATGTGACGCAAATCACCTTG at -145 (score 5.8)
  ldh (BbifN4_010100002254): L-lactate dehydrogenase (EC 1.1.1.27)
Operon adh
  Site: GATTGTGGCGTAGGCCACAGAT at -110 (score 4.9)
  adh (BbifN4_010100007737): Alcohol dehydrogenase (EC 1.1.1.1); Acetaldehyde dehydrogenase (EC 1.2.1.10)
Operon pflB-pflA
  Site: GAATGTGAGATAAGTCACGCCG at -108 (score 5.4)
  pflB (BbifN4_010100005855): Pyruvate formate-lyase (EC 2.3.1.54)
  pflA (BbifN4_010100005850): Pyruvate formate-lyase activating enzyme (EC 1.97.1.4)

Regulon: Crp regulon
Biological process: Tricarboxylic acid cycle; Energy metabolism
Regulator family: CRP
Regulator locus tag: BbifN4_010100001520
Regulog: Crp - Bifidobacteriaceae
